Possible photoactivation pathway of 4: mechanism for nitrene formation and subsequent trapping with dimethylsulfide (DMS) results in C–C bond formation, DMS oxidation and oxygen evolution
Controlling Platinum, Ruthenium and Osmium Reactivity for Anticancer Drug Design. Pieter C. A. Bruijnincx, et al. Adv Inorg Chem. ;61:1-62. PMC3024542, F10
